MNXR188179: GTP:pyruvate 2-O-phosphotransferase, mitochondria

Reaction: GDP + H(+) + phosphoenolpyruvate = GTP + pyruvate
Mass and charge balanced.
EC numbers: 2.7.1.40 (pyruvate kinase)

The same reaction in each source database:
- BiGG GTPOPm (GTP:pyruvate 2-O-phosphotransferase, mitochondria): GTP C10H12N5O14P3 + Pyruvate = GDP C10H12N5O11P2 + 2 H+ + Phosphoenolpyruvate
- BiGG PYK3 (Pyruvate kinase(3)): GTP C10H12N5O14P3 + Pyruvate = GDP C10H12N5O11P2 + H+ + Phosphoenolpyruvate
- KEGG R00430 (GTP:pyruvate 2-O-phosphotransferase): GTP + Pyruvate <=> GDP + Phosphoenolpyruvate
- MetaCyc RXN-14117: pyruvate + GTP <= phosphoenolpyruvate + GDP + H+
- Rhea 30295: GTP + pyruvate = phosphoenolpyruvate + GDP + H(+)
- SABIO-RK 54: Pyruvate + GTP = Phosphoenolpyruvate + GDP
- ModelSEED rxn00304 (GTP:pyruvate 2-O-phosphotransferase; GTP:pyruvate O2-phosphotransferase; R00430): Pyruvate + GTP = GDP + Phosphoenolpyruvate + H+
- ModelSEED rxn32979 (GTP:pyruvate 2-O-phosphotransferase; GTP:pyruvate O2-phosphotransferase; rxn576_p): Pyruvate + GTP = GDP + Phosphoenolpyruvate + H+
- ModelSEED rxn35442 (GTP:pyruvate 2-O-phosphotransferase, mitochondria; GTP:pyruvate 2-O-phosphotransferase; GTP:pyruvate O2-phosphotransferase; R_GTPOPm): GDP + Phosphoenolpyruvate + H+ = Pyruvate + GTP
- VMH r0122: h + Phosphoenolpyruvate + GDP => Pyruvate + GTP
